Thromboxane B2
Mus musculus, Comparative Toxicogenomics Database, MeSH D013929

Interactions in context:
- [N-caffeoyldopamine results in decreased activity of PTGS1 protein] which results in decreased abundance of Thromboxane B2 (PMID 17319684)
- [N-caffeoyldopamine results in decreased activity of PTGS2 protein] which results in decreased abundance of Thromboxane B2 (PMID 17319684)
- [PTGS2 gene mutant form results in increased susceptibility to Kainic Acid] which results in increased abundance of Thromboxane B2 (PMID 18834901)
- [PTGS2 gene mutant form results in increased susceptibility to Nanotubes, Carbon] which results in increased abundance of Thromboxane B2 (PMID 23642096)

Effects on cell and tissue processes:
- [Ovalbumin affects icosanoid metabolic process] which results in increased abundance of Thromboxane B2, in Lung (PMID 33146439)
- syringin inhibits the reaction [[Ovalbumin affects icosanoid metabolic process] which results in increased abundance of Thromboxane B2], in Lung (PMID 33146439)
- [Lipopolysaccharides affects icosanoid secretion] which results in increased secretion of Thromboxane B2, in Peritoneum, Macrophages (PMID 30301768)
- MJN110 inhibits the reaction [[Lipopolysaccharides affects icosanoid secretion] which results in increased secretion of Thromboxane B2], in Peritoneum, Macrophages (PMID 30301768)
- N-methyl-N-((3-(4-pyridinyl)phenyl)methyl)-4'-(aminocarbonyl)(1,1'-biphenyl)-4-yl ester, carbamic acid inhibits the reaction [[Lipopolysaccharides affects icosanoid secretion] which results in increased secretion of Thromboxane B2], in Peritoneum, Macrophages (PMID 30301768)
